Organism: Homo sapiens
Category: Metabolite Pathway / Drug Metabolism

Description
Desipramine is a tricyclic antidepressant that exerts its therapeutic effects by inhibiting norepinephrine and serotonin reuptake in the brain. It does so by competing for the same binding site as norepinephrine on the sodium-dependent noradraneline transporter (SLC6A2) and by competing with serotonin for binding to the sodium-dependent serotonin transporter (SLC6A4). This increases the concentrations of both norepinephrine and serotonin in their respective synapses and reverses the state of low concentrations of both neurotransmitters found in depression. Higher concentrations of norepinephrine and serotonin have also been shown to have long-term neuromodulatory effects. Binding of these neurotransmitters to their respective receptors activate adenylate cyclase, which produces cAMP. cAMP activates protein kinase A which activates cAMP-responsive binding protein 1 (CREB-1). CREB-1 enters the nucleus and affects transcription of brain-derived neurotrophic factor (BDNF). BDNF subsequently stimulates neurogenesis, which may contribute to the long-term reversal of depression.

Proteins
Cytochrome P450 2D6 (CYP2D6, P10635); Sodium-dependent noradrenaline transporter (SLC6A2, P23975); Sodium-dependent serotonin transporter (SLC6A4, P31645)

Metabolites
2-Hydroxy-desipramine glucuronide; 2-hydroxydesipramine; Desipramine; Hydrogen Ion; NADP; NADPH; Oxygen; Water

Reactions
1. Transport: Desipramine [Cytosol] => Desipramine [Extracellular Space]
2. Oxygen + NADPH + Desipramine + Hydrogen Ion => Water + 2-hydroxydesipramine + NADP; catalysed by Cytochrome P450 2D6 (CYP2D6); EC 1.14.14.1; in Endoplasmic Reticulum Membrane
3. 2-hydroxydesipramine => 2-Hydroxy-desipramine glucuronide

Regulation
Inhibition (-): Desipramine inhibition of Sodium-dependent noradrenaline transporter; Desipramine; Sodium-dependent noradrenaline transporter (SLC6A2) [Cell Membrane]
Inhibition (-): Desipramine inhibition of Sodium-dependent serotonin transporter; Desipramine; Sodium-dependent serotonin transporter (SLC6A4) [Cell Membrane]

Linked pathways
Desipramine inhibition of Sodium-dependent noradrenaline transporter; Desipramine inhibition of Sodium-dependent serotonin transporter

References
PMID 15600376, PMID 2008212, PMID 7488042, PMID 9655936, PMID 8452685, PMID 7681602, PMID 7684072, PMID 2574001, PMID 15768052, PMID 21289075

Pathway: Desipramine Metabolism Pathway (SMP0000626, PW000602)